Curated chemical-gene interactions, Comparative Toxicogenomics Database
Organism: Bos taurus

Interactions in context:
- the compound inhibits the reaction [Acrolein affects the metabolism of ALB protein] (PMID 14978244)

Compound: Dihydralazine (MeSH D004078)
